MIBiG BGC0001766: salinamide A

Organism: Streptomyces sp. CNB091 (NCBI taxon 1169156)
Biosynthetic class: NRPS, Type I
Locus: BK009377.1
Annotation: completeness unknown, quality questionable, entry retired (Duplicate of BGC0001230).

Compounds
- salinamide A: C51H69N7O15, 1019.4852 Da; SMILES [H][C@]1(NC(=O)[C@@H](CC2=CC=CC=C2)N(C)C(=O)[C@@H]2NC(=O)[C@@H](NC(=O)[C@H](NC(=O)[C@@H](C)[C@@H](O)C(C)C)[C@H](C)OC(=O)[C@@H](COC(=O)CNC(=O)\C=C\[C@@]3(CO3)[C@H](C)OC3=CC=C2C=C3)NC1=O)[C@H](C)CC)[C@H](C)O; bioactivity: antibacterial; database ids npatlas:NPA017584

Genes, in cluster order
- sln1 (DAB41471.1): hydroxyphenylglycine aminotransferase. predicted role: biosynthetic, additional; domain order Aminotran_1_2
- sln2 (DAB41472.1): 2-hydroxy-acid oxidase
- sln3 (DAB41473.1): 4-hydroxyphenylpyruvate dioxygenase
- sln4 (DAB41474.1): methyltransferase. predicted role: biosynthetic, additional
- sln5 (DAB41475.1): MbtH-like protein. predicted role: biosynthetic, additional
- sln6 (DAB41476.1): nonribosomal peptide synthetase. predicted role: biosynthetic; domain order NRPS-COM_Nterm - Cglyc - AMP-binding - PCP - Thioesterase
- sln7 (DAB41477.1): nonribosomal peptide synthetase. predicted role: biosynthetic; domain order NRPS-COM_Nterm - Condensation_DCL - AMP-binding - PCP - Condensation_LCL - AMP-binding - nMT - PCP - Condensation_LCL - AMP-binding - PCP - Epimerization - TIGR01720
- sln8 (DAB41478.1): nonribosomal peptide synthetase. predicted role: biosynthetic; domain order Condensation_LCL - AMP-binding - PCP - Epimerization - TIGR01720 - NRPS-COM_Cterm
- sln9 (DAB41479.1): nonribosomal peptide synthetase. predicted role: biosynthetic; domain order Condensation_Starter - AMP-binding - PCP - Thioesterase
- sln10 (DAB41480.1): cytochrome P450. predicted role: biosynthetic, additional; domains p450
- sln11 (DAB41481.1): beta-ketoacyl-ACP synthase III (KSIII). predicted role: biosynthetic, additional; domains fabH
- sln12 (DAB41482.1): acyl carrier protein. predicted role: biosynthetic, additional; domain order PP-binding
- sln13 (DAB41483.1): LuxR regulatory protein. predicted role: regulatory
- sln14 (DAB41484.1): nonribosomal peptide synthetase/polyketide synthase type I. predicted role: biosynthetic; domain order PKS_AT - PKS_DH - PKS_KR - PCP - Condensation_LCL - AMP-binding - PCP

References: PMID 26553755

See also: BGC0001230